Reaction: D-xylose + H2O2 = O2 + xylitol
Mass and charge balanced.
Compounds:
- D-xylose (MNXM169454; chebi:53455), C5H10O5, charge 0, SMILES OC1OC[C@@H](O)[C@H](O)[C@H]1O
- H2O2 (MNXM732620; chebi:16240), H2O2, charge 0, SMILES [H]OO[H]
- O2 (MNXM735438; chebi:15379), O2, charge 0, SMILES O=O
- xylitol (MNXM737068; chebi:17151), C5H12O5, charge 0, SMILES OC[C@@H](O)[C@H](O)[C@@H](O)CO

The same reaction in each source database:
- KEGG: Xylitol + Oxygen <=> D-Xylose + Hydrogen peroxide
- Rhea: xylitol + O2 = D-xylose + H2O2
- ModelSEED: O2 + Xylitol = H2O2 + Xylose

Names: xylitol:oxygen oxidoreductase; R07152; Xylitol oxidase; alditol oxidase
EC numbers: 1.1.3.41 (alditol oxidase)
Source identifiers: KEGG R07152, Rhea 22308, ModelSEED rxn04950
MetaNetX MNXR149763
